MNXR166821: amorpha-4,11-diene 12 monooxygenase

Reaction: 3 reduced [NADPH--hemoprotein reductase] (MNXM1090405) + (+)-amorpha-4,11-diene (MNXM3912) + 3 O2 (MNXM735438) = 3 oxidized [NADPH--hemoprotein reductase] (MNXM1090406) + (+)-artemisinate (MNXM13415) + 4 H2O (WATER)
Not balanced or not checked.
Compounds:
- reduced [NADPH--hemoprotein reductase] (MNXM1090405; rheaG:11964)
- (+)-amorpha-4,11-diene (MNXM3912; chebi:52026), C15H24, charge 0, SMILES C=C(C)[C@@H]1CC[C@@H](C)[C@@H]2CCC(C)=C[C@@H]21
- O2 (MNXM735438; chebi:15379), O2, charge 0, SMILES O=O
- oxidized [NADPH--hemoprotein reductase] (MNXM1090406; rheaG:11965)
- (+)-artemisinate (MNXM13415; chebi:64782), C15H21O2, charge -1, SMILES C=C(C(=O)[O-])[C@@H]1CC[C@@H](C)[C@@H]2CCC(C)=C[C@@H]21
- H2O (WATER; mnx:WATER), H2O, charge 0, SMILES [H]O[H]
EC numbers: 1.14.14.114 (amorpha-4,11-diene 12 monooxygenase)

The same reaction in each source database:
- Rhea 32999: (+)-amorpha-4,11-diene + 3 reduced [NADPH--hemoprotein reductase] + 3 O2 = (+)-artemisinate + 3 oxidized [NADPH--hemoprotein reductase] + 4 H2O + 4 H(+)
